Relations of Homo sapiens TMEM43 in Comparative Toxicogenomics Database, through Pathway Commons

TMEM43 is affected by (-)-demecolcine [PMID 23649840]; 17beta-estradiol [PMID 22574217]; 4,4'-sulfonyldiphenol [PMID 34186270]; Bisphenol B [PMID 34186270]; Copper [PMID 24690739]; Lactic Acid [PMID 30851411]; Vincristine [PMID 23649840]; aflatoxin B1 [PMID 27153756]; benzo[a]pyrene [PMID 27901495]; bisphenol F [PMID 34186270]; cisplatin [PMID 21858171]; cyclosporin A [PMID 20106945]; dicrotophos [PMID 28302478]; disulfiram [PMID 24690739]; diuron [PMID 35967413]; hydrogen peroxide [PMID 20044591]; piroxicam [PMID 21858171].